Curated chemical-gene interactions, Comparative Toxicogenomics Database
Organism: Mus musculus

The compound results in decreased expression of mRNA:
- Abcb8, Abcc8, Acly, Adamtsl5, Add1, Afdn, Akt1, Akt2, Alad, Angptl2, Ap2a2, Aplnr, Aqp7, Arhgef15, Asb1, Atf4, Atl2, Bcam, C87436, Cables2, Cactin, Capn1, Ccdc69, Cdc42ep2, Cdk16, Chst7, Cnot9, Coro6, Cpeb2, Cpeb3, Crhr2, Ctnnb1, Cyb5r3, Dact1, Dapk3, Dda1, Ddx41, Deaf1, Dgat2, Dgcr2, Dgcr8, Dll4, Dnajb5, Dnajc14, Dnajc3, Dok4, Drg2, Ednra, Egfl7, Elk1, Elovl1, Epn3, Esco1, Exosc10, Pheta1, Fam193a, Fbln1, Fkbp1a, Fkbp8, Fzr1, G6pc3, Gab1, Gadd45gip1, Garem1, Gata4, Get3, Ggcx, Glul, Gmcl1, Gna12, Gnai1, Gnai2, Gnaq, Gpd1, Gtpbp2, Hmg20a, Icmt, Il15ra, Isyna1, Jun, Kank3, Katnal1, Kcnip2, Kdm5c, Kif3b, Lats2, Ldb1, Lgals9, Lims2, Lin37, Map3k2, Map4k5, Mcam, Mef2a, Mef2c, Meox2, Mgrn1, Miga2, Map2k4, Mlf2, Mmp14, Mms19, Mpst, Msrb3, Mta2, Mtmr4, Myadml2, Mycn, Myct1, Myo1c, Nbr1, Ncaph2, Ndrg1, Neu1, Nfic, Nfya, Nr3c1, Nras, P3h1, Pccb, Pea15a, Pias4, Pik3r1, Pip4k2c, Plcb4, Pld1, Plekhh3, Plk2, Pofut2, Polr3d, Ppp1r3b, Ppp5c, Praf2, Prelp, Prkacb, Prkag2, Prkca, Prkcd, Prkch, Prox1, Ptbp1, Ptdss2, Qsox1, Rab1b, Rap1b, Rbm14, Repin1, Rgs3, Rgs4, Rnf167 (PMID 33914522)
- Rnf4, Rpia, Rps6kb2, Rreb1, Sdf2l1, Sertad3, Sh3glb2, Shc1, Sigmar1, Sipa1, Slc12a7, Slc25a1, Slc25a29, Slc29a1, Slc44a2, Sod3, Spata13, Spred1, Spring1, Srrm4, Srsf1, St3gal2, St3gal3, St8sia4, Stard10, Sun1, Taf2, Tardbp, Tbx5, Tcf21, Tcf25, Tcf3, Tctn3, Tecr, Tfrc, Tgfbr1, Thop1, Tmem263, Tmem82, Tom1, Tpgs1, Tppp, Tprkb, Trabd, Trak1, Tril, Trim2, Ube3a, Usf3, Usp20, Vps51, Wdfy3, Wdr48, Wsb2, Ywhab, Ywhag, Zbtb14, Zbtb7a, Zdhhc5, Zfp24, Zfp629, Zfp961, Zfta, Zftraf1 (PMID 33914522)

The compound results in increased expression of mRNA:
- Abi1, Adamts1, Adamts9, Akap12, Ankhd1, Arap2, Arhgap8, Arid5b, Arl4a, Arl5b, Atf3, Bach1, Bcr, Birc3, Bmpr2, Braf, Cald1, Calm1, Ccdc141, Ccn2, Cd14, Cdc42ep4, Ceacam1, Cebpd, Cemip2, Cnksr3, Cpd, Ddi2, Ddit4, Depp1, Ednrb, Errfi1, Fabp4, Fam117b, Filip1, Fzd4, Gadd45b, Gadd45g, Garre1, Gatad2b, Gfod1, Gramd1b, Hbegf, Hif1a, Hnrnpab, Hspa4l, Ifi207, Ino80d, Irf2bp2, Kcna1, Khsrp, Klf13, Kmt2e, Ldb3, Lims1, Lipa, Lpgat1, Mbnl1, Mia3, Mical2, Msi2, Myo1h, Naa15, Nfia, Nfkbia, Nr4a3, Nrip1, Nt5e, Pals1, Pank1, Pcyt1a, Pde8a, Pdlim5, Pdpr, Peli2, Pf4, Pim3, Plxna2, Ppargc1a, Pttg1ip, Ptx3, Pum1, Rab2a, Rala, Ramp3, Rassf4, Resf1, Rgcc, Rhobtb1, Rhou, Rnf125, Rora, S1pr1, Scp2, Sdc4, Sephs2, Sgk1, Slc10a6, Slc12a6, Socs3, Sord, Sptbn1, Strap, Stx3, Taok1, Tarbp1, Tbx20, Tgfb2, Thbs1, Timp3, Tiparp, Tlr4, Tm2d1, Tob2, Trim63, Trp53inp1, Ttn, Ttr, Ubc, Vapb, Wnk1, Xiap, Zbtb10, Zbtb38, Zfp91 (PMID 33914522)

The compound affects the expression of mRNA:
- Cd2ap, Gna13 (PMID 33914522)

Compound: Hydrogen Cyanide (MeSH D006856)
